Increased adipocyte size
Key event 2127, AOP-Wiki

Level of organisation: Cellular
Upstream events: Estrogen receptor alpha inactivation
Downstream events: Increased fat mass

Part of:
- ERa inactivation alters AT expansion and functions and leads to insulin resistance and metabolically unhealthy obesity (AOP 493, as key event)